Pathway figure: Striatal plasticity induced in glutamatergic synapses onto both striatonigral and striatopallidal MSN populations in response to concomitant D2 and A2A receptor modulation
Paper: Toward a Model of Retrograde Regulation of Striatal Synaptic Depression. Jesus Bertran-Gonzalez, et al. J Neurosci. 2011 May 11;31(19):6944-6946. PMC6703217, Figure 1

Caption: Model of striatal plasticity induced in glutamatergic synapses onto both striatonigral and striatopallidal MSN populations in response to concomitant D2 and A2A receptor modulation. Coadministration of D2 receptor agonist [quinpirole (Quin)] and A2A receptor antagonist (ZM or ST) can induce sustained reduction of glutamate release in striatonigral and striatopallidal MSNs through at least three different sequences of events (white, blue, and gray numbered pathways). Postsynaptic modulation of D2/A2A receptors in striatopallidal neurons may reduce glutamate release (↓Glut) through local retrograde endocannabinoid signal (white pathway, 1–3). In parallel, blockade of presynaptic A2A receptors located in glutamatergic terminals onto cholinergic interneurons, plus stimulation of D2 receptors expressed in these neurons, may interrupt their firing, ultimately leading to decreased acetylcholine release (↓Ach, blue pathway, 1–3). The reduced stimulation of M1 receptors may remove the inhibition exerted on L-type Ca2+ channels, promoting calcium influx, endocannabinoid production, and reduced glutamate release onto both populations of MSNs (blue pathways 4–6). Finally, blocking presynaptic A2A receptors located in glutamatergic terminals onto striatonigral MSNs may additionally reduce the probability of release at these synapses (gray pathway, 1 and 2). Note that, under this scheme, glutamatergic synapses onto both striatonigral and striatopallidal neurons receive at least two different signals that reduce release, in agreement with the equivalent decrease of glutamatergic transmission found by in both MSN populations.
